# Aurkc (aurora kinase C)

Organism: Mus musculus
Source: PhosphoSitePlus kinase-substrate dataset
Notation: residue and position, then seven residues on each side, with modifiable residues in lower case

Substrates (3):
- H3c1 (H3 clustered histone 1): S10 tkQTARkstGGkAPr in Histone (in vivo)
- Aurkc (aurora kinase C): T171 TPSLRRKtMCGtLDY in Pkinase (in vivo); T171 TPSLRRKtMCGtLDY in Pkinase (in vivo, human kinase)
- Incenp (inner centromere protein): S862 RYHKRtssAVWNsPP (in vivo, human kinase); S861 TRYHKRtssAVWNsP (in vivo, human kinase)
